1-stearidonoyl-2-acyl-glycerolipids (cpd36365) in ModelSEED biochemistry

formula C22H32O5R2, charge 0; SMILES *OC[C@@H](COC(=O)CCCC/C=C\C/C=C\C/C=C\C/C=C\CC)OC(*)=O

Synonyms: 1-[(6Z,9Z,12Z,15Z)-octadec-6,9,12,15-tetraenoyl]-2-acylglycerolipids; 1-stearidonoyl 2-acylglycerolipid; 1-stearidonoyl 2-acylglycerolipids; a 1-[(6Z,9Z,12Z,15Z)-octadectetraenoyl]-2-acyl-glycerolipid; a 1-stearidonoyl 2-acyl-[glycerolipid]

MetaCyc 1-stearidonoyl-2-acyl-glycerolipids; ChEBI 87024

Formed in:
- O2 + 2 H+ + 2 Reduced-ferredoxins + 1-gamma-linolenoyl-2-acyl-glycerolipids <=> 2 H2O + 2 Oxidized-ferredoxins + 1-stearidonoyl-2-acyl-glycerolipids (rxn48326)
- O2 + 2 H+ + 1-gamma-linolenoyl-2-acyl-glycerolipids + 2 reduced [2Fe-2S]-[ferredoxin] <=> 2 H2O + 1-stearidonoyl-2-acyl-glycerolipids + 2 oxidized [2Fe-2S]-[ferredoxin] (rxn52348)